The Aminoimidazole Amphiphile Channel (AIAC) Family (TC 1.D.142)

Transporter Classification Database family. Class 1: Channels/Pores; subclass 1.D: Non-Ribosomally Synthesized Channels.

The Aminoimidazole Amphiphile Channel (AIAC) Family Amino-imidazole amphiphiles self-assemble via multiple H-bonding to form stable artificial Cl- channels within lipid bilayers (Zheng et al. 2020). The alignment of water/Cl- wires influences the conduction of ions, envisioned to diffuse along the hydrophilic pathways; at acidic pH, Cl- /H+ symport conducts along a partly protonated channel, while at basic pH, higher Cl- /OH- antiport translocates through a neutral channel configuration, which can be greatly activated by applying a strong electric field. This voltage/pH-regulated channel system represents an alternative for ion-pumping via artificial ion-channels, parallel to that of natural biological channel proteins (Zheng et al. 2020).